# Methylprednisolone suleptanate (USAN/INN)
KEGG drug D05002

Properties
Formula: C33H48NO10S. Na
Exact mass: 673.2897
Mol weight: 673.79

Efficacy
Anti-inflammatory, Glucocorticoid receptor agonist

Targets
NR3C1 (GR)

Pathways of the targets
Neuroactive ligand-receptor interaction (hsa04080)

Metabolism
Enzyme: CYP3A4

Class
Anti-inflammatory
DG01955  Corticosteroid
DG02068  Glucocorticoid
Metabolizing enzyme substrate
DG01633  CYP3A/CYP3A4 substrate
DG02913  CYP3A4 substrate

Classification
Anatomical Therapeutic Chemical (ATC) classification > D DERMATOLOGICALS > D07 CORTICOSTEROIDS, DERMATOLOGICAL PREPARATIONS > D07A CORTICOSTEROIDS, PLAIN > D07AA Corticosteroids, weak (group I) > D07AA01 Methylprednisolone
Anatomical Therapeutic Chemical (ATC) classification > D DERMATOLOGICALS > D10 ANTI-ACNE PREPARATIONS > D10A ANTI-ACNE PREPARATIONS FOR TOPICAL USE > D10AA Corticosteroids, combinations for treatment of acne > D10AA02 Methylprednisolone
Anatomical Therapeutic Chemical (ATC) classification > H SYSTEMIC HORMONAL PREPARATIONS, EXCL. SEX HORMONES AND INSULINS > H02 CORTICOSTEROIDS FOR SYSTEMIC USE > H02A CORTICOSTEROIDS FOR SYSTEMIC USE, PLAIN > H02AB Glucocorticoids > H02AB04 Methylprednisolone
Drug groups > Anti-inflammatory > DG01955  Corticosteroid > DG02068  Glucocorticoid > DG00410  Methylprednisolone
Drug groups > Metabolizing enzyme substrate > DG01633  CYP3A/CYP3A4 substrate > DG02913  CYP3A4 substrate > DG00410  Methylprednisolone
Target-based classification of drugs > Nuclear receptors > Estrogen like receptors > 3-Ketosteroid receptor > NR3C1 (GR)
Drug metabolizing enzymes and transporters [br08309.html] > Drug metabolizing enzymes

Comment
ATC code: D07AA01 D10AA02 H02AB04
Chemical structure group: DG00410
Product (DG00410): D00407<JP/US> D00751<JP/US> D00979<JP/US>

Cross-references
CAS: 90350-40-6
PubChem: 47206730
LigandBox: D05002
